RHEA:18485: 6-acetylglucose deacetylase

Enzyme classification: EC 3.1.1.33, 6-acetylglucose deacetylase
Equation: 6-acetyl-D-glucose + H2O = D-glucose + acetate + H(+)
Left side:
- 6-acetyl-D-glucose [6-O-acetyl-D-glucose]: CHEBI:17901; formula C8H14O7, charge 0; SMILES CC(=O)OC[C@H]1OC(O)[C@H](O)[C@@H](O)[C@@H]1O
- H2O [water]: CHEBI:15377; formula H2O, charge 0; SMILES O
Right side:
- D-glucose [D-glucopyranose]: CHEBI:4167; formula C6H12O6, charge 0; SMILES OC[C@H]1OC(O)[C@H](O)[C@@H](O)[C@@H]1O
- acetate: CHEBI:30089; formula C2H3O2, charge -1; SMILES CC(=O)[O-]
- H(+) [hydron]: CHEBI:15378; formula H, charge 1; SMILES [H+]
Reaction SMILES (left to right): CC(=O)OC[C@H]1OC(O)[C@H](O)[C@@H](O)[C@@H]1O.[H]O[H]>>OC[C@H]1OC(O)[C@H](O)[C@@H](O)[C@@H]1O.CC(=O)[O-].[H+]
Status: approved, chemically balanced.
Gene Ontology function: GO:0047593 6-acetylglucose deacetylase activity
Cross-references: MetaCyc 6-ACETYLGLUCOSE-DEACETYLASE-RXN; KEGG R00327

Literature: PMID:13596370
